A KEGG ortholog group

Pathways:
  MicroRNAs in cancer (map05206)

Functional classification:
  KEGG Orthology (KO) > Brite Hierarchies > Protein families: signaling and cellular processes > Exosome
  KEGG Orthology (KO) > Brite Hierarchies > RNA family > Non-coding RNAs
  Exosome > Exosomal RNA > Exosomal RNA of muscle cells
  Non-coding RNAs > Other eukaryotic RNA > Micro RNA

The ortholog described above: microRNA 1
KEGG ortholog K16972
Symbol: MIR1

Genes in model organisms:
  Homo sapiens (human): MIR1-1, MIR1-2
  Mus musculus (house mouse): Mir1b, Mir1a-1, Mir1a-2
  Drosophila melanogaster (fruit fly): mir-1
  Caenorhabditis elegans (nematode): mir-1
  Rattus norvegicus (rat): Mir1, Mir1a-1
  Danio rerio (zebrafish): mir1-2, mir1-1

References:
  Nohata N et al. microRNA-1/133a and microRNA-206/133b clusters: dysregulation and functional roles in human cancers. Oncotarget 3:9-21 (2012) PMID:22308266
